Equation: (2E,6E)-farnesyl diphosphate = germacrene C + diphosphate
Participants:
- (2E,6E)-farnesyl diphosphate [2-trans,6-trans-farnesyl diphosphate(3−)]: CHEBI:175763; formula C15H25O7P2, charge -3; SMILES CC(C)=CCC/C(C)=C/CC/C(C)=C/COP(=O)([O-])OP(=O)([O-])[O-]
- germacrene C: CHEBI:61478; formula C15H24, charge 0; SMILES C/C1=C\C=C(\C(C)C)CC/C(C)=C/CC1
- diphosphate [diphosphate(3−)]: CHEBI:33019; formula HO7P2, charge -3; SMILES O=P([O-])([O-])OP(=O)([O-])O
Reaction SMILES (left to right): CC(C)=CCC/C(C)=C/CC/C(C)=C/COP(=O)([O-])OP(=O)([O-])[O-]>>C/C1=C\C=C(\C(C)C)CC/C(C)=C/CC1.O=P([O-])([O-])OP(=O)([O-])O
Status: approved, chemically balanced.

Enzymes curated in Swiss-Prot (2 proteins, 2 organisms):
- Solanum lycopersicum (Tomato) (Lycopersicon esculentum): TPS9 (O64961; physiological direction left-to-right; experimental; PMID:21818683, PMID:9482865)
- Valeriana officinalis (Valerian) (Garden heliotrope): TPS1 (J9RLZ7; experimental; PMID:22776156)

Literature: PMID:22776156, PMID:21818683, PMID:9482865

Enzyme classification: EC 4.2.3.60, germacrene C synthase
Gene Ontology function: GO:0102904 germacrene C synthase activity
Cross-references: MetaCyc RXN-8561; KEGG R09624
Rhea entry RHEA:28302.
